Pathway: L-lysine biosynthesis via DAP pathway
Organism: Mycobacterium sp. (strain MCS)

Class: Amino-acid biosynthesis

Sub-pathway: (S)-tetrahydrodipicolinate from L-aspartate
Step 4 of 4: 4-hydroxy-tetrahydrodipicolinate reductase, gene dapB (Mmcs_2107), UniProt Q1BA69, EC 1.17.1.8
  (S)-2,3,4,5-tetrahydrodipicolinate + NAD(+) + H2O = (2S,4S)-4-hydroxy-2,3,4,5-tetrahydrodipicolinate + NADH + H(+) [RHEA:35323]
  (S)-2,3,4,5-tetrahydrodipicolinate + NADP(+) + H2O = (2S,4S)-4-hydroxy-2,3,4,5-tetrahydrodipicolinate + NADPH + H(+) [RHEA:35331]
  Location: Cytoplasm
  Evidence for the pathway: by sequence model
